SynGO synapse annotation of Neurl1a
GO-CAM causal activity model. Organism: Mus musculus.
Rationale: Figure 1: Neurl1 is expressed in the adult mouse forebrain and is localized in dendrites and at post-synaptic sites in hippocampal neurons. In hippocampal tissue, Neurl1 and PSD95 (DLG4) were found enriched in PSD biochemical fractions as compared to homogenates. Confocal imaging of immunofluorescence labeling for both proteins also showed co-localization at synapses of cultured hippocampal neurons (16 DIV).. Experimental description: suppl. M&M: "Immunohistochemistry - Three-month-old mice were anesthetized and perfused ..." antibody: "Affinity-purified rabbit polyclonal sera directed against an N-terminal peptide sequence of mouse Neurl1 (amino acids 27-42; peptide generated by Global Peptides), were produced by Covance." the specificity of the affinity purified anti-Neurl1 antibody was validated in Figure S1.
Gene products: Neurl1a

Annotated activities:
1. activity of Neurl1a [PMID 22153079]
   occurs in: postsynaptic density (part of glutamatergic synapse (part of hippocampal formation)) [PMID 22153079]